Reaction: H2O + Bz-Arg-p-nitroanilide <-> 4-Nitroaniline + N-Benzoyl-L-arginine (SABIO-RK)

Homo sapiens: tryptase (EC 3.4.21.59). Source: The heterogeneity of mast cell tryptase from human lung and skin (PMID 12605678).
  H2O + Bz-Arg-p-nitroanilide => N-Benzoyl-L-arginine + 4-Nitroaniline; tissue lung mast cell; rate law Hill Cooperativity; pH 8, 25 °C; concentration(Bz-Arg-p-nitroanilide) 0.0001 to 0.004 M, Hill coefficient(Bz-Arg-p-nitroanilide) 1.32, S_half(Bz-Arg-p-nitroanilide) 0.0003 M, kcat 1.66 s^-1, kcat/Km(Bz-Arg-p-nitroanilide) 5630 M^-1 s^-1
  H2O + Bz-Arg-p-nitroanilide => 4-Nitroaniline + N-Benzoyl-L-arginine; tissue lung mast cell; rate law Hill Cooperativity; pH 8, 25 °C; S_half(Bz-Arg-p-nitroanilide) 0.00119 M, Hill coefficient(Bz-Arg-p-nitroanilide) 1.35, kcat 2.51 s^-1, concentration(Bz-Arg-p-nitroanilide) 0.0001 to 0.004 M, kcat/Km(Bz-Arg-p-nitroanilide) 2110 M^-1 s^-1
  H2O + Bz-Arg-p-nitroanilide => 4-Nitroaniline + N-Benzoyl-L-arginine; tissue skin mast cell; rate law Michaelis-Menten; pH 8, 25 °C; concentration(Bz-Arg-p-nitroanilide) 0.0001 to 0.004 M, Km(Bz-Arg-p-nitroanilide) 0.00485 M, kcat 8.9 s^-1, kcat/Km(Bz-Arg-p-nitroanilide) 1840 M^-1 s^-1
  H2O + Bz-Arg-p-nitroanilide => 4-Nitroaniline + N-Benzoyl-L-arginine; tissue skin mast cell; rate law Michaelis-Menten; pH 8, 25 °C; kcat 6.51 s^-1, kcat/Km(Bz-Arg-p-nitroanilide) 2760 M^-1 s^-1, Km(Bz-Arg-p-nitroanilide) 0.00236 M, concentration(Bz-Arg-p-nitroanilide) 0.0001 to 0.004 M
Meleagris gallopavo: acrosin (EC 3.4.21.10).
  H2O + Bz-Arg-p-nitroanilide => 4-Nitroaniline + N-Benzoyl-L-arginine; rate law Michaelis-Menten; pH 8, 25 °C; Vmax 0.25 ± 0.01167 mol s^-1 g^-1, concentration(Bz-Arg-p-nitroanilide) 5e-05 to 0.00072 M, Km(Bz-Arg-p-nitroanilide) 0.00117 ± 5e-05 M
  Bz-Arg-p-nitroanilide + H2O => 4-Nitroaniline + N-Benzoyl-L-arginine; rate law Inhibition; pH 8, 25 °C; concentration(Aprotinin) 0.0025 to 0.1 mg/ml, Ki(Aprotinin) 1.11e-06 ± 2.6e-07 M, concentration(Bz-Arg-p-nitroanilide) 0.0003 to 0.00072 M
  Bz-Arg-p-nitroanilide + H2O => N-Benzoyl-L-arginine + 4-Nitroaniline; rate law Inhibition; pH 8, 25 °C; concentration(Ovomucoid) 0.001 to 0.5 mg/ml, Ki(Ovomucoid) 1.11e-06 ± 3.6e-07 M, concentration(Bz-Arg-p-nitroanilide) 0.0003 to 0.00072 M
  H2O + Bz-Arg-p-nitroanilide => N-Benzoyl-L-arginine + 4-Nitroaniline; rate law Inhibition; pH 8, 25 °C; Ki(Soybean trypsin inhibitor) 2.84e-08 ± 1.18e-08 M, concentration(Bz-Arg-p-nitroanilide) 0.0003 to 0.00072 M, concentration(Soybean trypsin inhibitor) 5e-05 to 0.05 mg/ml
  H2O + Bz-Arg-p-nitroanilide => 4-Nitroaniline + N-Benzoyl-L-arginine; rate law Inhibition; pH 8, 25 °C; Ki(Benzamidine) 3.95e-05 ± 4.4e-06 M, concentration(Bz-Arg-p-nitroanilide) 0.0003 M, concentration(Benzamidine) 6.25e-09 to 0.00625 M
Meleagris gallopavo: acrosin (EC 3.4.21.10), ACR (Q2UVH8). Source: Research note: kinetic and inhibition studies with turkey acrosin (PMID 1333593).
  Bz-Arg-p-nitroanilide + H2O => 4-Nitroaniline + N-Benzoyl-L-arginine; tissue spermatozoon; inhibited by p-Aminobenzamidine; rate law Inhibition; pH 8, 25 °C; concentration(Bz-Arg-p-nitroanilide) 0.0003 M, concentration(p-Aminobenzamidine) 6.25e-09 to 0.00625 M, Ki(p-Aminobenzamidine) 9.81e-06 ± 2.57e-06 M
  H2O + Bz-Arg-p-nitroanilide => N-Benzoyl-L-arginine + 4-Nitroaniline; tissue spermatozoon; inhibited by Zn2+; rate law Inhibition; pH 8, 25 °C; concentration(Zn2+) 6.25e-08 to 0.00625 M, concentration(Bz-Arg-p-nitroanilide) 0.0003 to 0.00072 M, Ki(Zn2+) 0.000408 ± 4.8e-05 M